IMP biosynthesis via de novo pathway in Caldicellulosiruptor saccharolyticus (strain ATCC 43494 / DSM 8903 / Tp8T 6331)

Class: Purine metabolism

Sub-pathway: 5-amino-1-(5-phospho-D-ribosyl)imidazole from N(2)-formyl-N(1)-(5-phospho-D-ribosyl)glycinamide
Step 2 of 2: Phosphoribosylformylglycinamidine cyclo-ligase, gene purM (Csac_1994), UniProt A4XKZ4, EC 6.3.3.1
  2-formamido-N(1)-(5-O-phospho-beta-D-ribosyl)acetamidine + ATP = 5-amino-1-(5-phospho-beta-D-ribosyl)imidazole + ADP + phosphate + H(+) [RHEA:23032]
  Location: Cytoplasm
  Evidence for the pathway: by sequence model

Sub-pathway: 5-formamido-1-(5-phospho-D-ribosyl)imidazole-4-carboxamide from 5-amino-1-(5-phospho-D-ribosyl)imidazole-4-carboxamide (10-formyl THF route)
Step 1 of 1: Bifunctional purine biosynthesis protein PurH, gene purH (Csac_1992), UniProt A4XKZ2, EC 2.1.2.3, 3.5.4.10
  (6R)-10-formyltetrahydrofolate + 5-amino-1-(5-phospho-beta-D-ribosyl)imidazole-4-carboxamide = 5-formamido-1-(5-phospho-D-ribosyl)imidazole-4-carboxamide + (6S)-5,6,7,8-tetrahydrofolate [RHEA:22192]
  IMP + H2O = 5-formamido-1-(5-phospho-D-ribosyl)imidazole-4-carboxamide [RHEA:18445]
  Evidence for the pathway: by sequence model

Sub-pathway: IMP from 5-formamido-1-(5-phospho-D-ribosyl)imidazole-4-carboxamide
Step 1 of 1: Bifunctional purine biosynthesis protein PurH, gene purH (Csac_1992), UniProt A4XKZ2, EC 2.1.2.3, 3.5.4.10
  (6R)-10-formyltetrahydrofolate + 5-amino-1-(5-phospho-beta-D-ribosyl)imidazole-4-carboxamide = 5-formamido-1-(5-phospho-D-ribosyl)imidazole-4-carboxamide + (6S)-5,6,7,8-tetrahydrofolate [RHEA:22192]
  IMP + H2O = 5-formamido-1-(5-phospho-D-ribosyl)imidazole-4-carboxamide [RHEA:18445]
  Evidence for the pathway: by sequence model
